CellML model, repository ModelEngineering/ExplorerSB: A model for the control of testosterone secretion

Publication: PMID 3306160

This CellML model runs in OpenCell and can reproduce one oscillation (which is true to the published results) but is unable to produce further oscillations. This is probably because there are time delays in the origianl model which as yet can not be described in CellML. The units have been checked and they are consistent with just small equivalencies in pico and nano grams per ml. The CellML model also runs in COR but the long duration of the simulation is not ideal for this tool.
ValidateCellML verifies this model as valid CellML, although unit inconsistencies are detected.
ABSTRACT: We produce here a model to explain the control of testosterone secretion. In this model the hypothalamic secretion of the hormone LHRH (luteinizing hormone releasing hormone) is controlled by a combination of local testosterone concentration and of the local concentration of the pituitary hormone LH (luteinizing hormone). Since LHRH stimulates the release of LH, and LH in turn stimulates the release of testosterone, the three hormones constitute a three-component "feedback" network. We show how this model is able to account for the pulsatility of the release of these three hormones. Furthermore, the model is consistent with results obtained from a wide range of experimental manipulations of the system. For example, it accounts for the changes observed in hormone release patterns after castration. In particular, it follows that no "neural clock", or "neural pulse-generator", is required to force the system into pulsatile behaviour.
The original paper reference is cited below:
A model for the control of testosterone secretion, Mark Cartwright and Masud Husain, 1986, Journal of Theoretical Biology 123, 239-250. PubMed ID: 3306160

Component R
  values: R = 0 pg per ml, L_ = 30 ng per ml, T_ = 8 ng per ml, dR = 0.1 first order rate constant, rR = 0.1 ng per ml min
  d(R)/dtime = rR * H - dR * R
  x = 2 - (L / L_ + T / T_)
  H = {0 if x < 0; 0.5 if x = 0; 1 if x > 0}
Component L
  values: L = 10 ng per ml, dL = 0.015 first order rate constant, rL = 5 first order rate constant
  d(L)/dtime = rL * R - dL * L
Component T
  values: T = 12 ng per ml, dT = 0.023 first order rate constant, rT = 0.01 first order rate constant
  d(T)/dtime = rT * L - dT * T